MNXR163098: Transport of TrpThrIle, Extracellular

Reaction: PMF (MNXM01) [side 1] + Tryptophanyl-Threonyl-Isoleucine (MNXM744950) [side 1] = PMF (MNXM01) [side 2] + Tryptophanyl-Threonyl-Isoleucine (MNXM744950) [side 2]
Mass and charge balanced. Transport between compartments.

The same reaction in each source database:
- BiGG TRPTHRILEt (Transport of TrpThrIle, Extracellular): H+ [cytosol] + Tryptophanyl-Threonyl-Isoleucine [cytosol] = H+ [extracellular] + Tryptophanyl-Threonyl-Isoleucine [extracellular]
